Candidate Homo sapiens genes, from OCR of the figure and alias matching: FL1, F11, F10

Caption: Putative biosynthetic pathway to the nanangenines.
Paper: Nanangenines: drimane sesquiterpenoids as the dominant metabolite cohort of a novel Australian fungus, Aspergillus nanangensis . Heather J Lacey, et al. Beilstein J Org Chem. 2019;15:2631-2643. PMC6880815, F3
Pathway figure: Putative biosynthetic pathway to the nanangenines
